Reactions and enzymes of one metabolic pathway
- 2-hydroxy-3-oxopropionate reductase (EC 1.1.1.60) [Escherichia coli K-12 garR, glxR]: D-glycerate + NADP+ = 2-hydroxy-3-oxopropanoate + NADPH + H+
   note: NAD+ (see R01745); natural substrates
   ids: KEGG R01747; MetaCyc TSA-REDUCT-RXN; BRENDA BR29324
- 2-hydroxy-3-oxopropionate reductase (EC 1.1.1.60) [Escherichia coli K-12 garR, glxR]: D-glycerate + NAD+ = 2-hydroxy-3-oxopropanoate + NADH + H+
   note: NADP+ (see R01747); natural substrates
   ids: KEGG R01745; MetaCyc RXN0-5289,TSA-REDUCT-RXN_WOP; SABIO-RK 436; BRENDA BR29324_WOP
- glycerate 2-kinase (EC 2.7.1.165) [Escherichia coli K-12 garK]: ATP + D-glycerate = ADP + 2-phospho-D-glycerate
   note: natural substrates
   ids: KEGG R08572; MetaCyc GKI-RXN; SABIO-RK 11393; BRENDA BR48991
- galactarate dehydratase (EC 4.2.1.42) [Escherichia coli K-12 garD; Bacillus subtilis subsp. subtilis str. 168 garD]: galactarate = (2R,3S)-2,3-dihydroxy-5-oxohexanedioate + H2O
   note: natural substrates
   ids: KEGG R05608; MetaCyc GALACTARDEHYDRA-RXN; SABIO-RK 5206; BRENDA BR421
- 2-dehydro-3-deoxyglucarate aldolase (EC 4.1.2.20) [Escherichia coli K-12 garL]: 5-dehydro-4-deoxy-D-glucarate = pyruvate + tartronate semialdehyde
   note: natural substrates
   ids: KEGG R02754; MetaCyc KDGALDOL-RXN; SABIO-RK 2633; BRENDA BS1714
Gene names in square brackets are Swiss-Prot proteins with that EC number.

Pathway: D-galactarate degradation I (MetaCyc pathway; reactions matched in BKMS-react)